EC 2.2.1.6: acetolactate synthase (BRENDA) (part 19 of 20)
Reaction: 2 pyruvate = 2-acetolactate + CO2

Cloning (continued):
- gene als, genetic location within the butanediol operon, sequence comparisons, recombinant expression of N-terminally His6-tagged wild-type and mutant enzymes in Escherichia coli strain BL21(DE3); Enterococcus faecalis [Lee 2015]
- gene als, recombinant expression of His-tagged enzyme in Escherichia coli strain BL21(DE3); Enterococcus faecalis [Lee 2013b]
- gene als, recombinant expression of wild-type and mutant enzymes in Escherichia coli strains JM109 and Rosetta 2 (DE3); Thermus thermophilus [Cheng 2016]
- gene ALS, recombinant exxpression of N-terminally His6-tagged wild-type and mutant enzymes with a 85 amino acid N-terminal deletion eliminating the chloroplast transit peptide; Arabidopsis thaliana [Brosnan 2016]
- gene ALS1; Schoenoplectiella juncoides [Yamato 2013]
- gene ALS1, DNA and amino acid sequence determination and analysis; Schoenoplectiella juncoides [Uchino 2008]
- gene ALS2; Schoenoplectiella juncoides [Yamato 2013]
- gene ALS2, DNA and amino acid sequence determination and analysis; Schoenoplectiella juncoides [Uchino 2008]
- gene ALSa, DNA and amino acid sequence determination and analysis, genotyping, expression analysis; Poa annua [Brosnan 2016]
- gene ALSb, DNA and amino acid sequence determination and analysis, genotyping, expression analysis; Poa annua [Brosnan 2016]
- gene alsS, inducible overexpression in a constructed pta mutant strains RH35 and RH36 of Bacillus subtilis, the recombinant overexpression of the enzyme leads to increased acetolactate synthase activity and alteration of carbon flux into the acetoin biosynthesis pathway, alterations of involved enzyme activities, overview; Bacillus subtilis [Zhu 2007]
- gene ilvB, DNA and amino acid sequence determination and analysis; Bacillus subtilis [Wiegeshoff 2007]
- gene ilvH, encoding the regulatory subunit SSU, expression of wild-type and mutants, and of the selenomethionine variant; Escherichia coli [Kaplun 2006]
- gene yerE, recombinant expression of C-terminally His-tagged enzyme in Escherichia coli strain BL21(DE3); Yersinia pseudotuberculosis [Lehwald 2010]
- genes ilvB and ilvN; Mycobacterium tuberculosis [Gokhale 2015]
- genes MGG_01104 and MGG_06868, DNA and amino acid sequence determination and analysis, sequence comparisons and phylogenetic analysis, recombinant expression of GFP-tagged subunits in the deletion mutant strains, subcellular localization of both MoIlv2 and MoIlv6 to the mitochondria; Pyricularia oryzae [Du 2013]
- GST-wALS, and sulfonylurea-resistant enzyme fused with glutathione S-transferase, GST-mALS; Nicotiana tabacum [Kil 1998]
- His-tagged AHAS catalytic subunit , overexpression in Escherichia coli strain BL21(DE3); Haemophilus influenzae [Choi 2007a]
- inducible overexpression of the His-tagged enzyme subunits in Escherichia coli strain BL21(DE3); Mycobacterium tuberculosis [Choi 2005]
- isozyme ALS1, DNA and amino acid sequence determination and analysis, sequence comparison and phylogenetics, genotyping; Schoenoplectiella juncoides [Uchino 2007b]
- isozyme I subunit-encoding genes ilvB and ilvN, DNA and amino acid sequence determination and analysis, expression of His-tagged holoenzyme or individual subunits in strain BL21; Escherichia coli [Vinogradov 2006]
- overexpression in Escherichia coli; Leuconostoc lactis [Carroll 1999]
- phylogenetic analysis, recombinant expression of wild-type and mutant C-terminally His-tagged enzymes in Escherichia coli; Bacillus subtilis [Sommer 2015]
- recombinant expression of C-terminally His6-tagged enzyme in Escherichia coli strain BL21(DE3); Azoarcus sp. [Loschonsky 2014b]
- recombinant expression of C-terminally His6-tagged wild-type and mutant enzymes in Escherichia coli strain BL21(DE3); Azoarcus sp. [Loschonsky 2014a]
- recombinant expression of the catalytic subunit in Escherichia coli strain BL21 (DE3) Rosetta 2, subcloning in Escherichia coli strain DH5alpha, reconstitution of the catalytic and regulatory subunits leads to increased AHAS activity; Thermotoga maritima [Eram 2015]
- recombinant expression of the regulatory subunit in Escherichia coli strain BL21 (DE3) Rosetta 2, subcloning in Escherichia coli strain DH5alpha, reconstitution of the catalytic and regulatory subunits leads to increased AHAS activity; Thermotoga maritima [Eram 2015]
- recombinant expression of the wild-type enzyme's catalytic subunit, recombinant expression of N-terminally His6-tagged wild-type and mutant enzymes in Escherichia coli strain BL21(DE3); Mycobacterium tuberculosis [Baig 2014]
- recombinant expression of wild-type and mutants enzymes in Escherichia coli strain BL21(DE3); Enterococcus faecalis [Lee 2013a]
- sequence comparisoons, recombinant expression of soluble His-tagged enzyme mutants in Escherichia coli strain BL21(DE3); Mycobacterium tuberculosis [Baig 2013]
- sll1981, DNA and amino acid sequence determination and analysis, phylogenetic analysis, subcloning and expression in Escherichia coli and in Schizosaccharomyces pombe strain PR 109, functional complementation of a Schizosaccharomyces pombe mutant strain; Synechocystis sp. [Chatterjee 2006]
- wild-type recombinant enzyme fused with glutathione S-transferase; Nicotiana tabacum [Kil 1998, Chang 1997b]

Purification:
- ammonium sulfate precipitation and Ni-NTA-Sefinose column chromatography; Anabaena azotica [Zheng 2015]
- ammonium sulfate precipitation and Sephadex G-25 gel filtration; Descurainia sophia [Yang 2018]
- DEAE-Sepharose column chromatography and hydroxyapatite column chromatography; Thermotoga maritima [Eram 2015]
- gel filtration; Brassica napus [Hu 2015]
- His-tagged recombinant enzyme from Escherichia coli strain BL21(DE3) by nickel affinity chromatography to 96% purity; Bacillus anthracis [Choi 2007b]
- isoenzyme I; Escherichia coli [Grimminger 1979, Eoyang 1988]
- isoenzyme II; Escherichia coli [Hill 1997]
- isoenzyme II, recombinantly produced; Salmonella enterica subsp. enterica serovar Typhimurium [Schloss 1985]
- mutant enzymes A122V, W574S, W574L and S653N expressed in Escherichia coli; Arabidopsis thaliana [Chang 1998]
- native enzyme to homogeneity; Synechocystis sp. [Chatterjee 2006]
- Ni+-chelating column chromatography; Enterococcus faecalis [Lee 2015]
- Ni-NTA column chromatography; Poa annua, Bacillus licheniformis [Brosnan 2016, Huo 2018]
- Ni-NTA resin column chromatography and S-200 HR gel filtration; Saccharomyces cerevisiae, Arabidopsis thaliana [Garcia 2017a, Garcia 2017b]
- Ni-Sepharose column chromatography; Enterococcus faecalis [Lee 2013b]
- Ni2+-NTA column chromatography, HiTrap Q column chromatography, and Superdex S200 gel filtration; Bacillus subtilis [Sommer 2015]
- partial; Schizosaccharomyces pombe, Brassica napus, Claviceps purpurea [McDonald 1973, Bekkaoui 1993, Maier 1989]
- recombinant C-terminally His-tagged enzyme from Escherichia coli strain BL21(DE3) by nickel affinity chromatography, to homogeneity; Yersinia pseudotuberculosis [Lehwald 2010]
- recombinant C-terminally His-tagged wild-type and mutant enzymes from Escherichia coli; Bacillus subtilis [Sommer 2015]
- recombinant C-terminally His6-tagged enzyme from Escherichia coli strain BL21(DE3) by nickel affinity chromatography; Azoarcus sp. [Loschonsky 2014b]
- recombinant catalytic and regulatory subunits from Escherichia coli strain BL21(DE3) Rosetta 2, the catalytic subunit is purified 30.2fold by heat treatement, and anion exchange and hydroxyapatite chromatography; Thermotoga maritima [Eram 2015]
- recombinant GST-tagged wild-type and mutant enzymes from Escherichia coli strain JM105 by glutathione affinity chromatography; Oryza sativa [Kawai 2007]
- recombinant His-tagged AHAS catalytic subunit from Escherichia coli strain BL21(DE3) to homogeneity by nickel affinity and anion exchange chromatography, and gel filtration; Haemophilus influenzae [Choi 2007a]
- recombinant His-tagged catalytic subunit to homogeneity; Mycobacterium tuberculosis [Choi 2006]
- recombinant His-tagged enzyme from Escherichia coli strain BL21(DE3) to homogeneity by nickel affinit chromatography and gel filtration; Enterococcus faecalis [Lee 2013b]
- recombinant His-tagged enzyme subunits from Escherichia coli to homogeneity by nickel affinity chromatography and dialysis; Mycobacterium tuberculosis [Choi 2005]
- recombinant His-tagged isozyme I holoenzyme or individual subunits from strain BL21 by affinity chromatography; Escherichia coli [Vinogradov 2006]
- recombinant N-terminally His6-tagged wild-type and mutant enzymes from Escherichia coli strain BL21(DE3); Enterococcus faecalis [Lee 2015]
- recombinant N-terminally His6-tagged wild-type and mutant enzymes from Escherichia coli strain BL21(DE3) by nickel affinity chromatography; Mycobacterium tuberculosis [Baig 2014]
- recombinant regulatory subunit from Escherichia coli strain BL21(DE3) Rosetta 2, the regulatory subunit is purified to homogeneity by heat treatment at 80°C for 1h and nickel affinity chromatography; Thermotoga maritima [Eram 2015]
- recombinant soluble His-tagged enzyme mutants from Escherichia coli strain BL21(DE3) to near homogeneity by nickel affinity chromatography, gel filtration, and anion exchange chromatography; Mycobacterium tuberculosis [Baig 2013]
- recombinant wild-type and mutant enzymes from Escherichia coli strain DH5alpha; Nicotiana tabacum [Karim 2006]
- recombinant wild-type and mutant enzymes from Escherichia coli strains JM109 and Rosetta 2 (DE3) partially by heat treatment at 50°C or 70°C for 30 min; Thermus thermophilus [Cheng 2016]
- recombinant wild-type and mutant GST-tagged enzymes from Escherichia coli strain BL21(DE3) by two steps of glutathione affinity chromatography to homogeneity; Nicotiana tabacum [Le 2005b]
- recombinant wild-type and mutants enzymes from Escherichia coli strain BL21(DE3); Enterococcus faecalis [Lee 2013a]
- wild-type and natural mutant enzymes from rice leaves; Oryza sativa [Okuzaki 2007]

Renaturation:
- reconstitution of enzyme from small and catalytic subunit each overexpressed in Escherichia coli and purified. Small subunit protein stimulates catalytic subunit up to 7fold and confers upon it sensitivity to inhibition by valine; Saccharomyces cerevisiae [Pang 1999]
- reconstitution of the holoenzyme from recombinant small and large subunits, not highly dependent on MgCl2, but when no extraneous magnesium is added the enzyme does not reach its full potential for activity; Escherichia coli [Kaplun 2006]
- reconstitution of the holoenzyme from recombinantly expressed, purified subunits encoded by genes ilvB and ilvN; Escherichia coli [Vinogradov 2006]
- reconstitution with purified large subunit from Nicotiana plumbaginifolia or Arabidopsis thaliana results in both increased specific activity and increased stability of enzymic activity; Nicotiana plumbaginifolia [Hershey 1999]
- the isolated large subunit has about one-third the activity of the holoenzyme, but it can be reconstituted to nearly complete activity by the addition of purified small subunits; Geobacillus stearothermophilus [Porat 2004]

Application:
- agriculture (Nicotiana tabacum plants with transplastomic expression of mutants G121A, A122V, or P197S are specifically tolerant to pyrimidinylcarboxylate, imidazolinon, and sulfonylurea/pyrimidinylcarboxylate herbicides, respectively); Arabidopsis thaliana [Shimizu 2008]
- agriculture (inhibitor ZJ0273, i.e. propyl 4-(2-(4,6-dimethoxypyrimidin-2-yloxy)benzylamino)benzoate at 100 mg/l is the optimal dose of herbicide for rapeseed field); Brassica napus [Zhang 2009]
- agriculture (to obtain a rice cultivar capable to tolerate imidazolinone inhibitors mazapic, imazapyr, imazaquin, imazethapyr at the same time, amino acid mutations at positions Val170, Phe180, Lys230, Arg351, Trp548, and Ser627 in the ALS1 are suggested); Oryza sativa Japonica Group [Buffon 2020]
- agriculture (use of two-point mutated gene of acetolactate synthase from herbicide-resistant rice callus as a selectable marker gene in production of transgenic soybeans. T1 soybeans grown from one regenerated plant after selection of the acetolactate synthase targeting pyrimidinyl-carboxy herbicide bispyribacsodium exhibit herbicide resistance, and the introduction and expression of the gene is confirmed by genetic analysis. The selective culturing is applicable to the production of transgenic soybeans); Oryza sativa [Tougou 2009]
- analysis (Vis/NIR spectroscopy combined with LS-SVM, i.e. least squares-support vector machine, can be successfully applied for the determination of acetolactate synthase activity and protein content of rapeseed leaves. Vis/NIR spectroscopy is a promising detection technique for the on field applications in oilseed rape); Brassica napus [Liu 2008]
- biotechnology (construction of a vector system for chloroplast transformation with acetolactate synthase, generation of a series of Arabidopsis thaliana mutated acetolactate synthase genes and introduction of constructs with the aminoglycoside 3'-adenyltransferase gene into the Nicotiana tabacum chloroplast genome by particle bombardment); Arabidopsis thaliana [Shimizu 2008]
- biotechnology (the reaction specificity of acetolactate synthase from Thermus thermophilus can be redirected to catalyze acetaldehyde formation to develop a thermophilic pyruvate decarboxylase. Quadruple mutant Y35N/K139R/V172A/H474R shows 3.1fold higher acetaldehyde-forming activity than the wild-type mainly because of H474R amino acid substitution, which likely generates two new hydrogen bonds near the thiamine diphosphate-binding site); Thermus thermophilus [Cheng 2016]
- brewing (unpleasant butterscotch-like flavor in beer due to accumulation of 2,3-butanedione derives from accumulation of mitochondrial matrix-targeted acetohydroxyacid synthase Ilv2 preprotein in the cytosol. Ilv2 preprotein accumulates in the cytosol of petite yeasts. Expression of a mutant allele of the gamma-subunit of the F1-ATPase, ATP3-5, could be an attractive way to reduce diacetyl formation by petite strains); Saccharomyces cerevisiae [Dasari 2011]
- drug development (AHAS is the target of the sulfonylurea and imidazolinone herbicides); Escherichia coli, Saccharomyces cerevisiae [McCourt 2005]
- drug development (acetohydroxyacid synthase (AHAS) of Mycobacterium tuberculosis is a promising target for the development of anti-tuberculosis agents); Mycobacterium tuberculosis [Baig 2013]
- drug development (the enzyme is a target for development of herbicides, overview); Nicotiana tabacum, Arabidopsis thaliana, Brassica napus, Helianthus annuus, Gossypium hirsutum [Duggleby 2008]
- drug development (the enzyme is a target for drug development); Salmonella enterica subsp. enterica serovar Typhimurium, Saccharomyces cerevisiae, Pseudomonas aeruginosa, Escherichia coli [Gokhale 2015]
- drug development (the enzyme is a target for drug development in tuberculosis treatment); Mycobacterium tuberculosis [Gokhale 2015]
- drug development (the enzyme is a target for the development of anti-tuberculosis agents); Mycobacterium tuberculosis [Baig 2014]
- drug development (the enzyme is a target of several classes of herbicides); Nicotiana tabacum [Le 2005c]
- drug development (the enzyme is an important target for design of environmental-benign herbicides); Brassica rapa subsp. oleifera [Wang 2007]
- drug development (the enzyme is the target of several herbicides); Nicotiana tabacum [Kim 2005]
- drug development (the enzyme is the target of several herbicides, sulfonylureas, imidazolinones and other herbicides, structures of inhibitor-enzyme complexes explain the herbicide-enzyme interaction); Escherichia coli [Chipman 2006]
- molecular biology (the G95A mutation of the ALS gene confers highly specific resistance to pyrimidinyl carboxy herbicides and can be used as a selection marker for transformations); Oryza sativa [Okuzaki 2007]
- molecular biology (the gene is useful as a selectable marker for introducing foreign traits into rice when used with pyrimidinylcarboxylate herbicides. The double-mutant W548L/S627I of the ALS gene from rice is not only helpful for introducing useful rice genes into rice by self-cloning as a host-derived selectable marker gene but also can extinguish the scientific concern for antibiotic-resistant genes, leading to minimize public concern for this issue in transgenic plants); Oryza sativa [Kawai 2007]
- pharmacology (AHAS might be a target protein for the development of anti-tuberculosis therapeutics); Mycobacterium tuberculosis [Choi 2005]
- synthesis (Bacillus subtilis acetolactate synthase can act as key biocatalyst in the formation of isobutanol which is deemed to be a next-generation biofuel and a renewable platform chemical. The enzyme AlsS catalyzes the conversion of 2-ketoisovalerate into isobutyraldehyde, the immediate precursor of isobutanol); Bacillus subtilis [Sommer 2015]
- synthesis (acetoin (i.e. 3-hydroxybutanone), is a major product at temperatures below 80 °C. Acetolactate synthase ALS, which is involved in branched-chain amino acid biosynthesis, is responsible and deletion of the Als gene abolishes acetoin production. Deletion of Als in a strain of Pyrococcus furiosus heterologously expressing an alcohol dehydrogenase gene from Thermoanaerobacter sp. X514 for ethanol production significantly improves the yield of ethanol); Pyrococcus furiosus [Nguyen 2016]
- synthesis (co-expression of acetolactate synthase and omega-transaminase in Escherichia coli as a whole-cell biocatalyst for production of (S)-alpha-benzylamine. Product (S)-alpha-benzylamine can be moved into the extraction solution via an organic solvent); Bacillus subtilis [Yun 2008]
- synthesis (construction of a mutant with a deleted C-terminal domain in the regulatory subunit IlvN. The constructed enzyme shows altered kinetic properties, i.e., an about twofold-lower Km for the substrate pyruvate and an about fourfold-lower Vmax, a slightly increased Km for the substrate alpha-ketobutyrate with an about twofold-lower Vmax, and insensitivity against the inhibitors L-valine, L-isoleucine, and L-leucine. Introduction of the mutant into the L-lysine producers Corynebacterium glutamicum DM1729 and DM1933 increases L-lysine formation by 43% and 36%, respectively. Complete inactivation of the AHAS in Corynebacterium glutamicum DM1729 and DM1933 by deletion of the ilvB gene, encoding the catalytic subunit of AHAS, leads to L-valine, L-isoleucine, and L-leucine auxotrophy and to further-improved L-lysine production. In batch fermentations, the mutant produces about 85% more L-lysine and shows an 85%-higher substrate-specific product yield); Corynebacterium glutamicum [Blombach 2009]
- synthesis (construction of isobutanol production systems by overexpression of effective 2-oxoacid decarboxylase KivD and combinatorial overexpression of valine biosynthetic enzymes in Saccharomyces cerevisiae D452-2. Isobutanol production by the engineered strain is assessed in micro-aerobic batch fermentations using glucose as a sole carbon source, leading to production of 93 mg/l isobutanol, which corresponds to a fourfold improvement as compared with the control strain. Isobutanol production is further enhanced to 151 mg/l by additional overexpression of acetolactate synthase Ilv2p, acetohydroxyacid reductoisomerase Ilv5p, and dihydroxyacid dehydratase Ilv3p in the cytosol); Saccharomyces cerevisiae [Lee 2012]
- synthesis (engineering of the wild type of Corynebacterium glutamicum for the growth-decoupled production of 2-ketoisovalerate from glucose by deletion of the aceE gene encoding the E1p subunit of the pyruvate dehydrogenase complex, deletion of the transaminase B gene ilvE, and additional overexpression of the ilvBNCD genes, encoding the L-valine biosynthetic enzymes acetohydroxyacid synthase (AHAS), acetohydroxyacid isomeroreductase, and dihydroxyacid dehydratase. 2-Ketoisovalerate production is further improved by deletion of the pyruvate:quinone oxidoreductase gene pqo. In fed-batch fermentations at high cell densities, the newly constructed strains produce up to 188 mM (21.8 g/liter) 2-ketoisovalerate and showd a product yield of about 0.47 mol per mol (0.3 g/g) of glucose and a volumetric productivity of about 4.6 mM (0.53 g/liter) 2-ketoisovalerate per h in the overall production phase); Corynebacterium glutamicum [Krause 2010]
- synthesis (overexpression of the als gene leads to high levels of 2,3-butanediol); Streptococcus thermophilus [Akyol 2015]
- synthesis (the enzyme in Pyrococcus furiosus is a potential platform for the biological production of acetoin at temperatures in the 70-80°C range. Acetoin, or 3-hydroxybutanone, is an important four-carbon compound that serves as a building block for valuable bio-based chemical compounds and is a common flavor additive and preservative in the food industry); Pyrococcus furiosus [Nguyen 2016]
- synthesis (transformation of a H+-ATPase defective strain with a C-terminal truncation of acetohydroxyacid synthase gene ilvBN results in increased valine production from 21.7 mM for wild-type to 46.7 mM and increase in the valine intermediate acetoin. Inserting acetohydroxyacid isomeroreductase gene into the ilvBN plasmid further increases valine producion); Corynebacterium glutamicum [Wada 2008]

References:
[Schloss 1985] Schloss, J.V.; VanDyk, D.E.; Vasta, J.F.; Kutny, R.M. Purification and properties of Salmonella typhimurium acetolactate synthase isozyme II from Escherichia coli HB101/pDU9 (1985), Biochemistry, 24, 4952-4959.
[Grimminger 1979] Grimminger, H.; Umbarger, H.E. Acetohydroxy acid synthase I of Escherichia coli: purification and properties (1979), J. Bacteriol., 137, 846-853.
[McDonald 1973] McDonald, R.A.; Satyanarayana, T.; Kaplan, J.G. Biosynthesis of branched-chain amino acids in Schizosaccharomyces pombe: properties of acetohydroxy acid synthetase (1973), J. Bacteriol., 114, 332-340.
[Chang 1998] Chang, A.K.; Duggleby, R.G. Herbicide-resistant forms of Arabidopsis thaliana acetohydroxyacid synthase: characterization of the catalytic properties and sensitivity to inhibitors of four defined mutants (1998), Biochem. J., 333, 765-777.
[Hill 1997] Hill, C.H.; Pang, S.S.; Duggleby, R.G. Purification of Escherichia coli acetohydroxyacid synthase isoenzyme II and reconstitution of active enzyme from its individual pure subunits (1997), Biochem. J., 327, 891-898.
[Bekkaoui 1993] Bekkaoui, F.; Schorr, P.; Crosby, W.L. Acetolactate synthase from Brassica napus: immunological characterization and quarternary structure of the native enzyme (1993), Physiol. Plant., 88, 475-484.
[Kil 1998] Kil, M.W.; Chang, S.I. Expression in Escherichia coli, purification, and characterization of the tobacco sulfonylurea herbicide-resistant recombinant acetolactate synthase and its interaction with the triazolopyrimidine herbicides (1998), J. Biochem. Mol. Biol., 31, 287-295.
[Maier 1989] Maier, W.; Luthra, R.; Gröger, D. Acetohydroxyacid synthase from Claviceps purpurea: partial purification and characterization (1989), J. Basic Microbiol., 29, 483-490.
[Eoyang 1988] Eoyang, L.; Silverman, P.M. Purification and assays of acetolactate synthase I from Escherichia coli K-12 (1988), Methods Enzymol., 166, 435-445.
[Chang 1997b] Chang, S.I.; Kang, M.K.; Choi, J.D.; Namgoong, S.K. Soluble overexpression in Escherichia coli, and purification and characterization of wild-type recombinant tobacco acetolactate synthase (1997), Biochem. Biophys. Res. Commun., 234, 549-553.
[Pang 1999] Pang, S.S.; Duggleby, R.G. Expression, purification, characterization, and reconstitution of the large and small subunits of yeast acetohydroxyacid synthase (1999), Biochemistry, 38, 5222-5231.
[Carroll 1999] Carroll, N.M.; Ross, R.P.; Kelly, S.M.; Price, N.C.; Sheehan, D.; Cogan, T.M. Characterization of recombinant acetolactate synthase from Leuconostoc lactis NCW1 (1999), Enzyme Microb. Technol., 25, 61-67.
[Hershey 1999] Hershey, H.P.; Schwartz, L.J.; Gale, J.P.; Abell, L.M. Cloning and functional expression of the small subunit of acetolactate synthase from Nicotiana plumbaginifolia (1999), Plant Mol. Biol., 40, 795-806.
[Vinogradov 2006] Vinogradov, V.; Vyazmensky, M.; Engel, S.; Belenky, I.; Kaplun, A.; Kryukov, O.; Barak, Z.; Chipman, D.M. Acetohydroxyacid synthase isozyme I from Escherichia coli has unique catalytic and regulatory properties (2006), Biochim. Biophys. Acta, 1760, 356-363.
[Wang 2007] Wang, J.G.; Xiao, Y.J.; Li, Y.H.; Ma, Y.; Li, Z.M. Identification of some novel AHAS inhibitors via molecular docking and virtual screening approach (2007), Bioorg. Med. Chem., 15, 374-380.
[Kim 2005] Kim, J.; Choi, J.; Kim, B.; Yoon, M. Characterization of the catalytic properties of recombinant acetohydroxyacid synthase from tobacco (2005), Bull. Korean Chem. Soc., 26, 260-264.
[Le 2005b] Le, D.T.; Choi, J. FAD-independent and herbicide-resistant mutants of tobacco acetohydroxy acid synthase (2005), Bull. Korean Chem. Soc., 26, 916-920.
[Choi 2006] Choi, K.; Noh, K.M.; Choi, J.; Park, J.; Won, H.; Kim, J.; Kim, J.; Yoon, M. Sulfonylurea is a non-competitive inhibitor of acetohydroxyacid synthase from Mycobacterium tuberculosis (2006), Bull. Korean Chem. Soc., 27, 1697-1700.
[Karim 2006] Karim, M.; Shim, M.; Kim, J.; Choi, K.; Kim, J.; Choi, J.; Yoon, M. The catalytic role of the W573 in the mobile loop of recombinant acetohydroxyacid synthase from tobacco (2006), Bull. Korean Chem. Soc., 27, 549-555.
[Chipman 2006] Chipman, D.M.; Duggleby, R.G.; Tittmann, K. Mechanisms of acetohydroxyacid synthases (2006), Curr. Opin. Chem. Biol., 10, 88.
[Choi 2005] Choi, K.J.; Yu, Y.G.; Hahn, H.G.; Choi, J.D.; Yoon, M.Y. Characterization of acetohydroxyacid synthase from Mycobacterium tuberculosis and the identification of its new inhibitor from the screening of a chemical library (2005), FEBS Lett., 579, 4903-4910.
[Zhu 2007] Zhu, Y.; Chen, X.; Chen, T.; Zhao, X. Enhancement of riboflavin production by overexpression of acetolactate synthase in a pta mutant of Bacillus subtilis (2007), FEMS Microbiol. Lett., 266, 224-230.
[Le 2005c] Le, D.T.; Yoon, M.Y.; Kim, Y.T.; Choi, J.D. Roles of three well-conserved arginine residues in mediating the catalytic activity of tobacco acetohydroxy acid synthase (2005), J. Biochem., 138, 35-40.
[Kaplun 2006] Kaplun, A.; Vyazmensky, M.; Zherdev, Y.; Belenky, I.; Slutzker, A.; Mendel, S.; Barak, Z.; Chipman, D.M.; Shaanan, B. Structure of the regulatory subunit of acetohydroxyacid synthase isozyme III from Escherichia coli (2006), J. Mol. Biol., 357, 951-963.
[Chatterjee 2006] Chatterjee, A.; Dastidar, K.G.; Maitra, S.; Das-Chatterjee, A.; Dihazi, H.; Eschrich, K.; Majumder, A.L. sll1981, an acetolactate synthase homologue of Synechocystis sp. PCC6803, functions as L-myo-inositol 1-phosphate synthase (2006), Planta, 224, 367-379.
[McCourt 2005] McCourt, J.A.; Duggleby, R.G. How an enzyme answers multiple-choice questions (2005), Trends Biochem. Sci., 30, 222-225.
[Liu 2008] Liu, F.; Zhang, F.; Jin, Z.; He, Y.; Fang, H.; Ye, Q.; Zhou, W. Determination of acetolactate synthase activity and protein content of oilseed rape (Brassica napus L.) leaves using visible/near-infrared spectroscopy (2008), Anal. Chim. Acta, 629, 56-65.
[Blombach 2009] Blombach, B.; Hans, S.; Bathe, B.; Eikmanns, B.J. Acetohydroxyacid synthase, a novel target for improvement of L-lysine production by Corynebacterium glutamicum (2009), Appl. Environ. Microbiol., 75, 419-427.
[Choi 2007a] Choi, K.J.; Noh, K.M.; Kim, D.E.; Ha, B.H.; Kim, E.E.; Yoon, M.Y. Identification of the catalytic subunit of acetohydroxyacid synthase in Haemophilus influenzae and its potent inhibitors (2007), Arch. Biochem. Biophys., 466, 24-30.
[Wada 2008] Wada, M.; Hijikata, N.; Aoki, R.; Takesue, N.; Yokota, A. Enhanced valine production in Corynebacterium glutamicum with defective H+-ATPase and C-terminal truncated acetohydroxyacid synthase (2008), Biosci. Biotechnol. Biochem., 72, 2959-2965.
[Yun 2008] Yun, H.; Kim, B.G. Asymmetric synthesis of (S)-alpha-methylbenzylamine by recombinant Escherichia coli co-expressing omega-transaminase and acetolactate synthase (2008), Biosci. Biotechnol. Biochem., 72, 3030-3033.
[Choi 2007b] Choi, K.; Pham, C.N.; Jung, H.; Han, S.; Choi, J.; Kim, J.; Yoon, M. Expression of acetohydroxyacid synthase from Bacillus anthracis and its potent inhibitors (2007), Bull. Korean Chem. Soc., 28, 1109-1113.
[Wiegeshoff 2007] Wiegeshoff, F.; Marahiel, M.A. Characterization of a mutation in the acetolactate synthase of Bacillus subtilis that causes a cold-sensitive phenotype (2007), FEMS Microbiol. Lett., 272, 30-34.
[Kawai 2007] Kawai, K.; Kaku, K.; Izawa, N.; Shimizu, T.; Fukuda, A.; Tanaka, Y. A novel mutant acetolactate synthase gene from rice cells, which confers resistance to ALS-inhibiting herbicides (2007), J. Pestic. Sci., 32, 89-98.
[Zhang 2009] Zhang, F.; Jin, Z.; Naeem, M.; Ahmed, Z.; Gong, H.; Lu, L.; Ye, Q.; Zhou, W. Spatial and temporal changes in acetolactate synthase activity as affected by new herbicide ZJ0273 in rapeseed, barley and water chickweed (2009), Pestic. Biochem. Physiol., 95, 63-71.
[Tougou 2009] Tougou, M.; Yamagishi, N.; Furutani, N.; Kaku, K.; Shimizu, T.; Takahata, Y.; Sakai, J.; Kanematsu, S.; Hidaka, S. The application of the mutated acetolactate synthase gene from rice as the selectable marker gene in the production of transgenic soybeans (2009), Plant Cell Rep., 28, 769-776.
[Okuzaki 2007] Okuzaki, A.; Shimizu, T.; Kaku, K.; Kawai, K.; Toriyama, K. A novel mutated acetolactate synthase gene conferring specific resistance to pyrimidinyl carboxy herbicides in rice (2007), Plant Mol. Biol., 64, 219-224.
[Duggleby 2008] Duggleby, R.G.; McCourt, J.A.; Guddat, L.W. Structure and mechanism of inhibition of plant acetohydroxyacid synthase (2008), Plant Physiol. Biochem., 46, 309-324.
[Shimizu 2008] Shimizu, M.; Goto, M.; Hanai, M.; Shimizu, T.; Izawa, N.; Kanamoto, H.; Tomizawa, K.; Yokota, A.; Kobayashi, H. Selectable tolerance to herbicides by mutated acetolactate synthase genes integrated into the chloroplast genome of tobacco (2008), Plant Physiol., 147, 1976-1983.
[Uchino 2007b] Uchino, A.; Ogata, S.; Kohara, H.; Yoshida, S.; Yoshioka, T.; Watanabe, H. Molecular basis of diverse responses to acetolactate synthase-inhibiting herbicides in sulfonylurea-resistant biotypes of Schoenoplectus juncoides (2007), Weed Biol. Manag., 7, 89-96.
[Uchino 2008] Uchino, A.; Ogata, S.; Kohara, H.; Yoshida, S.; Yoshioka, T.; Watanabe, H. Molecular basis of diverse responses to acetolactate synthase-inhibiting herbicides in sulfonylurea-resistant biotypes of Schoenoplectus juncoides (2008), Weed Biol. Manag., 8, 146.
[Krause 2010] Krause, F.S.; Blombach, B.; Eikmanns, B.J. Metabolic engineering of Corynebacterium glutamicum for 2-ketoisovalerate production (2010), Appl. Environ. Microbiol., 76, 8053-8061.
[Dasari 2011] Dasari, S.; Koelling, R. Cytosolic localization of acetohydroxyacid synthase Ilv2 and its impact on diacetyl formation during beer fermentation (2011), Appl. Environ. Microbiol., 77, 727-731.
[Lehwald 2010] Lehwald, P.; Richter, M.; Roehr, C.; Liu, H.; Mueller, M. Asymmetric intermolecular crossed aldehyde-ketone condensation through enzymatic carboligation reaction (2010), Angew. Chem. Int. Ed. Engl., 49, 2389-2392.
[Loschonsky 2014a] Loschonsky, S.; Wacker, T.; Waltzer, S.; Giovannini, P.P.; McLeish, M.J.; Andrade, S.L.; Mueller, M. Extended reaction scope of thiamine diphosphate dependent cyclohexane-1,2-dione hydrolase: from C-C bond cleavage to C-C bond ligation (2014), Angew. Chem. Int. Ed. Engl., 53, 14402-14406.
[Eram 2015] Eram, M.; Sarafuddin, B.; Gong, F.; Ma, K. Characterization of acetohydroxyacid synthase from the hyperthermophilic bacterium (2015), Biochem. Biophys. Rep., 4, 89-97.
[Lee 2013a] Lee, M.; Lee, S.; Cho, J.; Ryu, S.; Koo, B.; Yoon, M. Role of a highly conserved and catalytically important glutamate-49 in the Enterococcus faecalis acetolactate synthase (2013), Bull. Korean Chem. Soc., 34, 669-672.
[Loschonsky 2014b] Loschonsky, S.; Waltzer, S.; Fraas, S.; Wacker, T.; Andrade, S.L.; Kroneck, P.M.; Mueller, M. Catalytic scope of the thiamine-dependent multifunctional enzyme cyclohexane-1,2-dione hydrolase (2014), ChemBioChem, 15, 389-392.
[Sommer 2015] Sommer, B.; von Moeller, H.; Haack, M.; Qoura, F.; Langner, C.; Bourenkov, G.; Garbe, D.; Loll, B.; Brueck, T. Detailed structure-function correlations of Bacillus subtilis acetolactate synthase (2015), ChemBioChem, 16, 110-118.
[Gokhale 2015] Gokhale, K.; Tilak, B. Mechanisms of bacterial acetohydroxyacid synthase (AHAS) and specific inhibitors of Mycobacterium tuberculosis AHAS as potential drug candidates against tuberculosis (2015), Curr. Drug Targets, 16, 689-699.
[Lee 2013b] Lee, S.; Kim, J.; La, I.; Kim, S.; Yoon, M. Characterization of recombinant FAD-independent catabolic acetolactate synthase from Enterococcus faecalis V583 (2013), Enzyme Microb. Technol., 52, 54-59.
[Baig 2013] Baig, I.A.; Gedi, V.; Lee, S.C.; Koh, S.H.; Yoon, M.Y. Role of a highly conserved proline-126 in ThDP binding of Mycobacterium tuberculosis acetohydroxyacid synthase (2013), Enzyme Microb. Technol., 53, 243-249.
[Baig 2014] Baig, I.A.; Moon, J.Y.; Kim, M.S.; Koo, B.S.; Yoon, M.Y. Structural and functional significance of the highly-conserved residues in Mycobacterium tuberculosis acetohydroxyacid synthase (2014), Enzyme Microb. Technol., 58-59, 52-59.
[Lee 2015] Lee, S.C.; Jung, I.P.; Baig, I.A.; Chien, P.N.; La, I.J.; Yoon, M.Y. Mutational analysis of critical residues of FAD-independent catabolic acetolactate synthase from Enterococcus faecalis V583 (2015), Int. J. Biol. Macromol., 72, 104-109.
[Nguyen 2016] Nguyen, D.; Lipscomb, G.; Schut, G.; Vaccaro, B.; Basen, M.; Kelly, R.; Adams, M. Temperature-dependent acetoin production by Pyrococcus furiosus is catalyzed by a biosynthetic acetolactate synthase and its deletion improves ethanol production (2016), Metab. Eng., 34, 71-79.
[Du 2013] Du, Y.; Zhang, H.; Hong, L.; Wang, J.; Zheng, X.; Zhang, Z. Acetolactate synthases MoIlv2 and MoIlv6 are required for infection-related morphogenesis in Magnaporthe oryzae (2013), Mol. Plant Pathol., 14, 870-884.
[Brosnan 2016] Brosnan, J.T.; Vargas, J.J.; Breeden, G.K.; Grier, L.; Aponte, R.A.; Tresch, S.; Laforest, M. A new amino acid substitution (Ala-205-Phe) in acetolactate synthase (ALS) confers broad spectrum resistance to ALS-inhibiting herbicides (2016), Planta, 243, 149-159.
[Cheng 2016] Cheng, M.; Yoshiyasu, H.; Okano, K.; Ohtake, H.; Honda, K. Redirection of the reaction specificity of a thermophilic acetolactate synthase toward acetaldehyde formation (2016), PLoS ONE, 11, e0146146.
[Yamato 2013] Yamato, S.; Sada, Y.; Ikeda, H. Characterization of acetolactate synthase from sulfonylurea herbicide-resistant Schoenoplectus juncoides (2013), Weed Biol. Manag., 13, 104-113.
[Lee 2012] Lee, W.; Seo, S.; Bae, Y.; Nan, H.; Jin, Y.; Seo, J. Isobutanol production in engineered Saccharomyces cerevisiae by overexpression of 2-ketoisovalerate decarboxylase and valine biosynthetic enzymes (2012), Bioprocess Biosyst. Eng., 35, 1467-1475.
[Porat 2004] Porat, I.; Vinogradov, M.; Vyazmensky, M.; Lu, C.D.; Chipman, D.M.; Abdelal, A.T.; Barak, Z. Cloning and characterization of acetohydroxyacid synthase from Bacillus stearothermophilus (2004), J. Bacteriol., 186, 570-574.
[Akyol 2015] Akyol, I.; Ozcelik, F.G.; Karakas-Sen, A.; Ozkose, E.; Gezginc, Y.; Ekinci, M.S. Cloning and overexpression of the als, pflA, and adhB genes in Streptococcus thermophilus and their effects on metabolite formation (2015), Mol. Biotechnol., 57, 923-930.
[Hu 2015] Hu, M.; Pu, H.; Long, W.; Gao, J.; Qi, C.; Zhang, J.; Chen, S. Enzymatic characteristics of acetolactate synthase mutant S638N in Brassica napus and its resistance to ALS inhibitor herbicides (2015), Acta Agron. Sin., 41, 1353-1360 .
[Huo 2018] Huo, Y.; Zhan, Y.; Wang, Q.; Li, S.; Yang, S.; Nomura, C.T.; Wang, C.; Chen, S. Acetolactate synthase (AlsS) in Bacillus licheniformis WX-02 enzymatic properties and efficient functions for acetoin/butanediol and L-valine biosynthesis (2018), Bioprocess Biosyst. Eng., 41, 87-96 .
[Garcia 2017a] Garcia, M.D.; Wang, J.G.; Lonhienne, T.; Guddat, L.W. Crystal structure of plant acetohydroxyacid synthase, the target for several commercial herbicides (2017), FEBS J., 284, 2037-2051 .
[Yang 2018] Yang, Q.; Deng, W.; Wang, S.; Liu, H.; Li, X.; Zheng, M. Effects of resistance mutations of Pro197, Asp376 and Trp574 on the characteristics of acetohydroxyacid synthase (AHAS) isozymes (2018), Pest Manag. Sci., 74, 1870-1879 .
[Garcia 2017b] Garcia, M.D.; Nouwens, A.; Lonhienne, T.G.; Guddat, L.W. Comprehensive understanding of acetohydroxyacid synthase inhibition by different herbicide families (2017), Proc. Natl. Acad. Sci. USA, 114, E1091-E1100 .
[Zheng 2015] Zheng, P.; Sun, X.; Guo, L.; Shen, J. Cloning, expression, and characterization of an acetolactate synthase (ALS) gene from Anabaena azotica (2015), Process Biochem., 50, 1349-1356 .
[Buffon 2020] Buffon, G.; Lamb, T.I.; Lopes, M.C.B.; Sperotto, R.A.; Timmers, L.F.S.M. Push it to the limit Identification of novel amino acid changes on the acetolactate synthase enzyme of rice that putatively confer high level of tolerance to different imidazolinones (2020), Front. Bioeng. Biotechnol., 8, 73.